MNXR155909: DM doxopa

Reaction: 1,2-Dioxopropanoic acid [side 1] = 1,2-Dioxopropanoic acid [side 2]
Mass and charge balanced. Transport between compartments.
Compounds:
- 1,2-Dioxopropanoic acid (MNXM148580; biggM:doxopa)

The same reaction in each source database:
- BiGG DM_doxopa_c (DM doxopa): 1,2-Dioxopropanoic acid [model boundary] = 1,2-Dioxopropanoic acid [cytosol]
